A biochemical reaction

Equation
S-Adenosyl-L-methionine + 8-Demethyl-8-alpha-L-rhamnosyltetracenomycin C <=> S-Adenosyl-L-homocysteine + 8-Demethyl-8-(2-O-methyl-alpha-L-rhamnosyl)tetracenomycin C

Compounds
* S-Adenosyl-L-methionine (C00019, C15H22N6O5S)
* S-Adenosyl-L-homocysteine (C00021, C14H20N6O5S)
* 8-Demethyl-8-alpha-L-rhamnosyltetracenomycin C (C20974, C28H28O15)
* 8-Demethyl-8-(2-O-methyl-alpha-L-rhamnosyl)tetracenomycin C (C20975, C29H30O15)

Substrate-product pairs
* S-Adenosyl-L-methionine / S-Adenosyl-L-homocysteine (RC00003)
* 8-Demethyl-8-alpha-L-rhamnosyltetracenomycin C / 8-Demethyl-8-(2-O-methyl-alpha-L-rhamnosyl)tetracenomycin C (RC00466)

Pathways
* Biosynthesis of type II polyketide products (map01057)
* Metabolic pathways (map01100)
* Biosynthesis of secondary metabolites (map01110)

Modules
* Elloramycin biosynthesis, 8-demethyltetracenomycin C => elloramycin A (M00784)

This reaction is S-adenosyl-L-methionine:8-demethyl-8-alpha-L-rhamnosyltetracenomycin-C 2'-O-methyltransferase.
KEGG reaction R10956

Enzymes
* 8-demethyl-8-alpha-L-rhamnosyltetracenomycin-C 2'-O-methyltransferase (EC 2.1.1.305)

Orthologs
* 8-demethyl-8-alpha-L-rhamnosyltetracenomycin-C 2'-O-methyltransferase (elmMI, K19567)
